Organism: Homo sapiens
Modification: phosphorylation

Substrates and sites (the sources may list a subunit or partner of the modifying enzyme):
- MEF2C: Thr80 [PhosphoSite, SIGNOR; PMID 21556048]

Enzyme: MYLK2
Protein name: Myosin light chain kinase 2, skeletal/cardiac muscle